MNXR155166: Transport of Cis, Cis-11, 14-Eicosadienoyl Coenzyme A, Active Transport

Reaction: (11Z,14Z)-eicosadienoate [side 1] + H(+) [side 2] + ADP [side 2] + phosphate [side 2] = (11Z,14Z)-eicosadienoate [side 2] + ATP [side 2] + H2O [side 2]
Mass and charge balanced. Transport between compartments.
Compounds:
- (11Z,14Z)-eicosadienoate (MNXM1106188; chebi:77220), C20H35O2, charge -1, SMILES CCCCC/C=C\C/C=C\CCCCCCCCCC(=O)[O-]
- H(+) (MNXM1; mnx:PROTON), H, charge 1, SMILES [H+]
- ADP (MNXM40333; chebi:456216), C10H12N5O10P2, charge -3, SMILES NC1=NC=NC2=C1N=CN2[C@@H]1O[C@H](COP(=O)([O-])OP(=O)([O-])[O-])[C@@H](O)[C@H]1O
- phosphate (MNXM9; chebi:43474), HO4P, charge -2, SMILES [H]OP(=O)([O-])[O-]
- ATP (MNXM3; chebi:30616), C10H12N5O13P3, charge -4, SMILES NC1=NC=NC2=C1N=CN2[C@@H]1O[C@H](COP(=O)([O-])OP(=O)([O-])OP(=O)([O-])[O-])[C@@H](O)[C@H]1O
- H2O (WATER; mnx:WATER), H2O, charge 0, SMILES [H]O[H]

The same reaction in each source database:
- BiGG CE4843t (Transport of Cis, Cis-11, 14-Eicosadienoyl Coenzyme A, Active Transport): ADP C10H12N5O10P2 [cytosol] + H+ [cytosol] + Phosphate [cytosol] + Cis,Cis-11,14-Eicosadienoic Acid [extracellular] = ATP C10H12N5O13P3 [cytosol] + H2O H2O [cytosol] + Cis,Cis-11,14-Eicosadienoic Acid [cytosol]
- BiGG HMR_0431 (HMR 0431): ADP C10H12N5O10P2 [cytosol] + H+ [cytosol] + Phosphate [cytosol] + 11Z,14Z-Eicosadienoic Acid [extracellular] = ATP C10H12N5O13P3 [cytosol] + H2O H2O [cytosol] + 11Z,14Z-Eicosadienoic Acid [cytosol]
